THOC3: pathway-derived functional interactions
Reactome functional interaction network. Organism: Homo sapiens.

- THOC3 acts on [catalysis, same complex, shared input] NXF1, NXF2, NXT1.
- THOC3 is acted on by [activation, shared input] AAAS, NDC1, NUP107, NUP133, NUP153, NUP155, NUP160, NUP188, NUP205, NUP210, NUP214, NUP35, NUP37, NUP42, NUP43, NUP50, NUP54, NUP58, NUP62, NUP85, NUP88, NUP93, NUP98, POM121, POM121C, RAE1, RANBP2, SEC13, SEH1L, TPR.
- THOC3 is acted on by [catalysis, same complex, shared input] CLP1, CPSF6, CPSF7, NUDT21, PCF11.
- THOC3 is functionally linked, without direction, to [same complex, shared input] ALYREF, CASC3, CDC40, CHTOP, CPSF1, CPSF2, CPSF3, CPSF4, CSTF1, CSTF2, CSTF2T, CSTF3, DDX39A, DDX39B, DHX38, EIF4A3, FIP1L1, MAGOH, MAGOHB, NCBP1, NCBP2, PABPN1, PAPOLA, POLDIP3, RBM8A, RNPS1, SARNP, SLU7, SRRM1, SRSF1, SRSF11, SRSF2, SRSF3, SRSF4, SRSF5, SRSF6, SRSF7, SRSF9, SYMPK, U2AF1, U2AF1L4, U2AF2, UPF3B, WDR33, ZC3H11A.
- THOC3 is functionally linked, without direction, to [same complex] THOC1, THOC2, THOC5, THOC6, THOC7.